EC 3.6.1.25: triphosphatase

Class: Hydrolases (EC 3.-.-.-) > Acting on acid anhydrides (EC 3.6.-.-) > In phosphorus-containing anhydrides (EC 3.6.1.-)
Reaction catalysed:
- triphosphate + H2O = phosphate + diphosphate
Rhea reactions: triphosphate + H2O = phosphate + diphosphate (RHEA:14157)
Cofactors recorded on its proteins: Co(2+) (5), Mg(2+) (5), Mn(2+) (5)

Swiss-Prot proteins (9 in 9 organisms):
- Acetivibrio thermocellus (strain ATCC 27405 / DSM 1237 / JCM 9322 / NBRC 103400 / NCIMB 10682 / NRRL B-4536 / VPI 7372) (Clostridium thermocellum): Cthe_2577 (A3DIJ8)
- Arabidopsis thaliana (Mouse-ear cress): TTM3 (Q9SIY3)
- Bos taurus (Bovine): PRUNE1 (Q5E9Y6)
- Escherichia coli (strain K12): ygiF (P30871)
- Haemophilus influenzae (strain ATCC 51907 / DSM 11121 / KW20 / Rd): HI_1598 (P45267)
- Homo sapiens (Human): PRUNE1 (Q86TP1)
- Mus musculus (Mouse): Prune1 (Q8BIW1)
- Nitrosomonas europaea (strain ATCC 19718 / CIP 103999 / KCTC 2705 / NBRC 14298): NE1496 (Q82UI9)
- Rattus norvegicus (Rat): Prune1 (Q6AYG3)
